EEF1A1 (eukaryotic translation elongation factor 1 alpha 1)
Signalling relations curated in SPIKE. Organism: Homo sapiens.

- Upstream: TP53 activates (+) EEF1A1 by transcription regulation. Automated transfer [Riley 2008, PMID 18431400]
- Upstream: ATM regulates (effect not stated) EEF1A1 by phosphorylation. Shelly
- Interacts with: PHYHIP (IP) [PMID 16169070]; ACP6 (Y2H) [PMID 16169070]; RNF10 (IP) [PMID 16169070]; PQBP1 (IP) [PMID 16169070, 16713569]; CKS2 (IP) [PMID 16169070]; PAPSS1 (IP) [PMID 16169070]; YJU2B (Y2H) [PMID 16169070]; CCL18 (IP) [PMID 16169070]; DLC1 (Y2H) [PMID 16169070]; CRCT1 (IP) [PMID 16169070]; ZPR1 (IP) [PMID 8650580, 16189514]; ITSN1 (IP) [PMID 16169070]; MRPL42 (IP) [PMID 16169070]; SULT1E1 (IP) [PMID 16169070]; SSR1 (IP) [PMID 16169070]; TAF9 (IP) [PMID 16169070, 16713569]; TAP1 (Y2H) [PMID 16169070]; EXOSC4 (IP) [PMID 15231747, 16189514]; ZCCHC10 (IP) [PMID 16169070]; NEU1 (IP) [PMID 16169070]; TGIF1 (IP) [PMID 16169070]; TP53BP2 (IP) [PMID 16169070, 16713569]; TMSB4X (Y2H) [PMID 16169070]; TTR (IP) [PMID 16169070]; TSPY1 [PMID 18649364]
- Interacts with: SLC35G3 (Y2H) [PMID 16169070]; MLLT3 (IP) [PMID 16169070]; MNAT1 (IP) [PMID 16169070]; BBS1 (Y2H) [PMID 18000879]; COX17 (IP) [PMID 16169070]; TRDMT1 (IP) [PMID 16169070]; SDHAF2 (Y2H) [PMID 16169070]; LAMTOR1 (Y2H) [PMID 16169070]; PAFAH1B3 (IP) [PMID 16169070]; PAEP (IP) [PMID 16169070]; ORMDL3 (IP) [PMID 16169070]; ANKRD24 (Y2H) [PMID 16169070]; PFN2 (IP) [PMID 16169070]; RASSF7 (Y2H) [PMID 18624398]; TMPRSS3 (IP) [PMID 16169070]; KIF1B (IP) [PMID 16169070]; CDK5R1 (Y2H) [PMID 16169070]; ZBTB16 (Y2H) [PMID 16828757, 17145710]; XRN2 (IP) [PMID 16189514]; PCDHA4 (IP) [PMID 16169070]; VARS1 (IP) [PMID 16189514]; VCL (IP) [PMID 16189514]; ZNF24 (IP) [PMID 16169070]; YWHAZ [PMID 15161933]; UBQLN4 (IP) [PMID 16169070, 16713569]
- Interacts with: RSRC1 (IP) [PMID 16169070]; MAPK14 (Y2H) [PMID 18624398]; BTBD2 (IP) [PMID 16169070]; SERPINB9 (IP) [PMID 16169070]; PLCG1 (IP) [PMID 16713569]; DARS1 (IP) [PMID 16189514]; PLAUR (IP) [PMID 16169070]; STMN2 (IP) [PMID 16169070]; MAGED2 (IP) [PMID 16169070]; GADD45G (IP) [PMID 15383276, 16713569]; ARIH2 (IP) [PMID 16169070]; MAD2L1BP (IP) [PMID 16169070]; AXIN1 (IP) [PMID 16169070]; LAMTOR5 (IP) [PMID 16169070]; UBE2E3 (Y2H) [PMID 19549727]; HSPE1 (IP) [PMID 16169070]; BRMS1 (IP) [PMID 16169070]; PSG11 (Y2H) [PMID 16169070]; PSG9 (IP) [PMID 16169070]; PSMD11 (IP) [PMID 16169070]; APLP1 (IP) [PMID 15383276, 16713569]; CRADD (IP) [PMID 16169070]; POLE2 (IP) [PMID 16169070]; POLR2C (IP) [PMID 16169070]; GUSBP1 (Y2H) [PMID 16169070]
- Interacts with: RFC5 (IP) [PMID 16169070]; XPO5 (IP) [PMID 16189514]; RPA2 (IP) [PMID 16169070]; RPLP1 (IP) [PMID 16169070]; DYNLL1 (IP) [PMID 16169070]; LSM3 (IP) [PMID 16169070]; PTPRCAP (IP) [PMID 16169070]; PTPN4 (IP) [PMID 16169070]; RAB27A (IP) [PMID 16169070]; RAD23B [PMID 16712842]; RAD23A [PMID 16712842]; RAP2A (Y2H) [PMID 18624398]; FAS (IP) [PMID 16169070]; LAMA4 (IP) [PMID 16169070]; SMAD4 (IP) [PMID 15231748, 16189514]; SMAD2 (Y2H) [PMID 15231748]; DLEU1 (IP) [PMID 16169070]; EIF3F (IP) [PMID 16169070]; RRP1 (Y2H) [PMID 16169070]; AK3 (Y2H) [PMID 16169070]